Automatic matches of the figure's words to Homo sapiens gene names (unchecked): RAD21, STAT1, PAWR, PHIP, RPL36

Paper: PMC2844056
Pathway figure: Ingenuity pathway analysis and expression profiles of genes involved in apoptosis that were uniquely up regulated in ER+ cells in response to EPA
